Organism: Homo sapiens
Source: CollecTRI2
Regulator class: candidate transcription cofactor
Content: signed links from curated resources and from text mining of abstracts (ExTRI2); counts in brackets are statements of an increase or a decrease

Activated targets (1):
- RIPK3 (receptor interacting serine/threonine kinase 3): ExTRI2; PMID 25852146

Targets with no sign in the literature, given a positive sign by the database's default rules (2):
- CDKN2A (cyclin dependent kinase inhibitor 2A): ExTRI2; PMID 16317707
- LRRK2 (leucine rich repeat kinase 2): ExTRI2; PMID 37385578

Regulator: CDC37 (cell division cycle 37, HSP90 cochaperone)
